Pathway figure: The flavivirus replication cycle
Paper: Molecular targets for flavivirus drug discovery. Aruna Sampath, et al. Antiviral Res. ;81(1):6-15. PMC2647018, F2

Caption: The flavivirus replication cycle. Virions bind to cell-surface attachment molecules and receptors and are internalized through endocytosis. In the low pH of the endosome, viral glycoproteins mediate fusion of the viral and cellular membranes, allowing disassembly of the virion and release of its RNA into the cytoplasm. The viral RNA is translated into a polyprotein that is processed by viral and cellular proteases. Viral non-structural proteins then replicate the genomic RNA. Virion assembly occurs at the ER membrane. Capsid protein and viral RNA are enveloped by the membrane and its embedded glycoproteins to form immature virus particles, which are then transported through the secretory pathway. In the low pH of the trans-Golgi network (TGN), prM is cleaved by furin. Mature virions are then released into the cytoplasm. See text for further information. (Courtesy of Rushika Perera and Richard Kuhn.)
